# BDNF
Organism: Homo sapiens
Protein name: Neurotrophic factor BDNF precursor form

Receptors in cell-cell communication lists:
1. NTRK2 (BDNF/NT-3 growth factors receptor): listed by Baccin 2019 (via LIANA), CellCall (via LIANA), CellChatDB (via LIANA), CellChatDB v2, CellPhoneDB (via LIANA), CellPhoneDB v5, CellTalkDB, Cellinker (via LIANA), ConnectomeDB2025, EMBRACE (via LIANA), HPMR (via LIANA), LIANA consensus, LRdb, NicheNet v1, NicheNet v2, OmniPath ligrecextra, Pavlicev 2017, Qiao 2014, Ramilowski 2015, Raredon 2019, connectomeDB2020, iTALK; NT signalling; secreted signaling; Signaling by Brain-derived neurotrophic factor; ligand-receptor; secreted ligand; literature supported; stimulation; Neurotrophins; PMID 27908981, 7644540, 9312147, 7679912, 28679669, 1645620, 21849472, 9648856, 33606976, 11855816, 26740873, 26899129, 21651720, 23331499, 9775403
2. NGFR (Tumor necrosis factor receptor superfamily member 16): listed by Baccin 2019 (via LIANA), CellCall (via LIANA), CellChatDB v2, CellPhoneDB (via LIANA), CellPhoneDB v5, CellTalkDB, Cellinker (via LIANA), ConnectomeDB2025, EMBRACE (via LIANA), Guide to Pharmacology (via LIANA), LIANA consensus, LRdb, NicheNet v1, NicheNet v2, OmniPath ligrecextra, Pavlicev 2017, Ramilowski 2015, connectomeDB2020, iTALK; NT signalling; secreted signaling; Signaling by Brain-derived neurotrophic factor; ligand-receptor; secreted ligand; inferred from the human pair; literature supported; stimulation; PMID 29450725, 10200483, 25354496, 15930396, 2157470, 19908279, 9775403
3. SORT1 (Sortilin): listed by Baccin 2019 (via LIANA), CellChatDB v2, CellPhoneDB (via LIANA), CellPhoneDB v5, CellTalkDB, Cellinker (via LIANA), EMBRACE (via LIANA), LIANA consensus, LRdb, NicheNet v1, NicheNet v2, OmniPath ligrecextra, Qiao 2014, Ramilowski 2015, connectomeDB2020, iTALK; NT signalling; secreted signaling; Signaling by Brain-derived neurotrophic factor; ligand-receptor; secreted ligand; literature supported; predicted; PMID 15987945, 20159974, 19122660
4. DRD4 (Dopamine receptor D4): listed by CellTalkDB, EMBRACE (via LIANA), LIANA consensus, LRdb, NicheNet v2, OmniPath ligrecextra, Ramilowski 2015, iTALK; putative; PMID 32196115
5. DDR1 (Epithelial discoidin domain-containing receptor 1): listed by EMBRACE (via LIANA), LRdb, OmniPath ligrecextra, Ramilowski 2015, iTALK; putative
6. BEX3 (Protein BEX3): listed by CellTalkDB, HPMR (via LIANA), LIANA consensus, OmniPath ligrecextra; stimulation; PMID 10764727, 7644540
7. ERBB2 (Receptor tyrosine-protein kinase erbB-2): listed by CellCall (via LIANA), Cellinker (via LIANA), LIANA consensus, NicheNet v2
8. NGFRAP1: listed by LRdb, Ramilowski 2015, iTALK; literature supported; PMID 7644540
9. F11R (Junctional adhesion molecule A): listed by CellPhoneDB (via LIANA), NicheNet v1; predicted
10. GPR152 (Probable G protein-coupled receptor 152): listed by CellPhoneDB (via LIANA), LIANA consensus
11. ESR1 (Estrogen receptor): listed by NicheNet v1; predicted
12. INPP5K (Inositol polyphosphate 5-phosphatase K): listed by NicheNet v1; predicted
13. NCAM1 (Neural cell adhesion molecule 1): listed by NicheNet v1; predicted
14. RHO (Rhodopsin): listed by NicheNet v1; predicted
15. SORCS2 (VPS10 domain-containing receptor SorCS2): listed by NicheNet v1; predicted